Organism: Escherichia coli K-12 MG1655
Location: Cell inner membrane; Multi-pass membrane protein
General function: Involved in transporter activity
Specific function: Makes part of the rut operon, which is required for the utilization of pyrimidines as sole nitrogen source

Metabolites:
Hydrogen ion; Pyrimidine; Uracil

Gene Ontology:
Component: cell part; membrane
Function: transporter activity
Process: establishment of localization; transmembrane transport; transport

References:
PMID 9278503, PMID 15919996, PMID 16738553, PMID 16540542, PMID 8905232

Protein: Putative pyrimidine permease rutG (rutG, b1006, UniProt P75892); also called Pyrimidine utilization protein G